1-Alkyl-2-acyl-glycerol-3-phosphate (cpd36459) in ModelSEED biochemistry

formula C5H7O7PR2, charge -2; SMILES *COC[C@H](COP(=O)([O-])[O-])OC(*)=O

Synonyms: a 2-acyl-1-alkyl-sn-glycerol 3-phosphate

MetaCyc 1-Alkyl-2-acyl-glycerol-3-phosphate

Formed in:
- ACYL-COA + 1-Alkyl-glycerol-3-phosphate <=> CoA + 1-Alkyl-2-acyl-glycerol-3-phosphate (rxn43247)
- 1-Alkyl-sn-glycerol-3-phosphates + ACYL-COA <=> CoA + 1-Alkyl-2-acyl-glycerol-3-phosphate (rxn60074)
Consumed in:
- H2O + 1-Alkyl-2-acyl-glycerol-3-phosphate <=> Phosphate + 1-Alkyl-2-acyl-glycerol (rxn41803)